SLC2A5: innate immunity interactions
Curated in InnateDB. Organism: Homo sapiens.

RELA physically associates with SLC2A5 promoter (physical association; SLC2A5 DNA). chromatin immunoprecipitation assay, lymphoma cell line, PMID 12208876